A lipid-related gene of Homo sapiens (LIPID MAPS Proteome Database).

EC Number: 3.1.1.4
Summary: This gene encodes a secreted member of the phospholipase A2 (PLA2) class of enzymes, which is produced by the pancreatic acinar cells. The encoded calcium-dependent enzyme catalyzes the hydrolysis of the sn-2 position of membrane glycerophospholipids to release arachidonic acid (AA) and lysophospholipids. AA is subsequently converted by downstream metabolic enzymes to several bioactive lipophilic compounds (eicosanoids), including prostaglandins (PGs) and leukotrienes (LTs). The enzyme may be involved in several physiological processes including cell contraction, cell proliferation and pathological response. [provided by RefSeq, Aug 2013]
Catalytic Activity: Phosphatidylcholine + H(2)O = 1- acylglycerophosphocholine + a carboxylate. {ECO
Cofactor: Name=Ca(2+); Xref=ChEBI
Function: PA2 catalyzes the calcium-dependent hydrolysis of the 2- acyl groups in 3-sn-phosphoglycerides, this releases glycerophospholipids and arachidonic acid that serve as the precursors of signal molecules.
Ptm: Activated by trypsin cleavage in the duodenum. Can also be activated by thrombin or autocatalytically.
Similarity: Belongs to the phospholipase A2 family.
Subcellular Location: Secreted . Note=secreted from pancreatic acinar cells in its inactive form.
Subunit: Monomer or homodimer (By similarity). The inactive pro- form is a homotrimer.
KEGG pathways: Fat digestion and absorption; Pancreatic secretion; Ras signaling pathway; Vascular smooth muscle contraction
GO function: bile acid binding (ISS); calcium-dependent phospholipase A2 activity (IDA); calcium ion binding (IDA); phospholipase A2 activity (IDA); receptor binding (IPI)
GO process: actin filament organization (TAS); activation of MAPK activity (ISS); activation of phospholipase A2 activity (TAS); antibacterial humoral response (IDA); arachidonic acid secretion (TAS); cellular response to insulin stimulus (ISS); defense response to Gram-positive bacterium (IDA); fatty acid biosynthetic process (IDA); glucose transport (ISS); glycerophospholipid biosynthetic process (TAS); innate immune response in mucosa (IDA); interleukin-8 production (ISS); intracellular signal transduction (ISS); leukotriene biosynthetic process (ISS); multicellular organismal lipid catabolic process (IDA); neutrophil chemotaxis (ISS); neutrophil mediated immunity (ISS); phosphatidic acid biosynthetic process (TAS); phosphatidylcholine acyl-chain remodeling (TAS); phosphatidylcholine metabolic process (IDA); phosphatidylethanolamine acyl-chain remodeling (TAS); phosphatidylglycerol acyl-chain remodeling (TAS); phosphatidylinositol acyl-chain remodeling (TAS); phosphatidylserine acyl-chain remodeling (TAS); phospholipid metabolic process (TAS); positive regulation of calcium ion transport into cytosol (ISS); positive regulation of DNA replication (IDA); positive regulation of fibroblast proliferation (IC); positive regulation of immune response (ISS); positive regulation of NF-kappaB transcription factor activity (ISS); positive regulation of protein secretion (TAS); positive regulation of transcription from RNA polymerase II promoter (ISS); signal transduction (TAS); small molecule metabolic process (TAS)
GO component: cell surface (IDA); extracellular region (TAS); extracellular space (IDA); secretory granule (IEA)
Domains: Phospholipase A2; Phospholipase A2 domain; Phospholipase A2, active site

This is PLA2G1B, phospholipase A2, group IB (pancreas) (Homo sapiens).